F2RL1: innate immunity interactions
Curated in InnateDB. Organism: Homo sapiens.

- F2RL1 interacts with GPRASP1 (physical association). pull down, PMID 15452121
- F2RL1 interacts with TLR4 (physical association). anti tag coimmunoprecipitation, kidney cell line, PMID 18622013